Organism: Pseudomonas aeruginosa PAO1
Source: PAMDB

Metabolites
Adenosine triphosphate

Pathway: Bacterial secretion system (pae03070)